MNXR191763: (4R,6R)-cis-carveol dehydrogenase

Reaction: (R)-carvone (MNXM1370994) + Reduced 2,6-Dichlorophenolindophenol (MNXM3706) = 2,6-dichloroindophenol (MNXM4271) + (-)-cis-carveol (MNXM6487)
Mass and charge balanced.

The same reaction in each source database:
- ModelSEED rxn25546 ((4R,6R)-cis-carveol dehydrogenase; RXN-9404.c): 2,6-dichloroindophenol + (4R,6R)-cis-Carveol = H+ + Carvol + Reduced 2,6-Dichlorophenolindophenol
